Enzyme: SIK2
Species: Mus musculus
Database: iPTMnet
Note: the organism is that of the substrates

Substrates (phosphorylation sites) (3):
- Crtc2 (CREB regulated transcription coactivator 2): S171 (UniProt); PMID 16148943
- Crtc3 (CREB regulated transcription coactivator 3): S162 (UniProt); PMID 28235073
- Irs1 (insulin receptor substrate 1): S789 (UniProt); PMID 11598104
